SynGO synapse annotation of Mtor
GO-CAM causal activity model. Organism: Rattus norvegicus.
Rationale: The figure shows the synaptic co-localization of mTOR with synapse in hippocampal neurons (P2; 14 DIV), furthermore mTOR colocalize with PSD-95, postsynaptic marker. 24/9/2017 Pim - Literal: "The mTOR-positive regions were observed in the dendritic shaft in a diffuse pattern that extended into synaptic regions (Fig. (Fig.33Al). Consistent with the notion of postsynaptic localization of these proteins, double labeling with PSD-95 showed the signals from eIF-4E, 4E-BP1, and mTOR at synaptic regions almost completely overlapped with PSD-95 signals.". Experimental description: Sprague-Dawley
Gene products: Mtor

Annotated activities:
1. activity of Mtor [cell-based assay, confocal microscopy, immunodetection assay: PMID 11756682]
   occurs in: postsynaptic cytosol (part of glutamatergic synapse (part of hippocampal formation)) [PMID 11756682]